The Lysosomal 7-TMS (TM7SF1) Family (TC 9.B.123)

Transporter Classification Database family. Class 9: Incompletely Characterized Transport Systems; subclass 9.B: Putative transport proteins.

The TM7SF1 is a primarily lysosomal protein of 399aas in humans with 7 TMSs. It bears a dileucine-lysosomal targetting sequence and form putative N-glycosylation sites (Gao et al., 2012). Gao et al. (2012) suggest that it is a G-protein coupled receptor functioning in signal transduction across the lysosomal membrane. If so, it is very sequence divergent from the GPCR receptors in TC family 9.A.14.